Pathway figure: Plant-Based Foods and Vascular Function: A Systematic Review of Dietary Intervention Trials in Older Subjects and Hypothesized Mechanisms of Action
Paper: Plant-Based Foods and Vascular Function: A Systematic Review of Dietary Intervention Trials in Older Subjects and Hypothesized Mechanisms of Action. Massimiliano Tucci, et al. Nutrients. 2022 Jul;14(13):2615. PMC9268664, F2

Caption: Schematic representation of the mechanism of action of beetroot in the increase of vascular function in older subjects. Endothelial cells produce vasodilating substances through different enzymes in response to physiological stimuli. Aging can be associated with high levels of oxidative stress and inflammation that cause an impairment of those vasodilating substances. Dietary NO3− from nitrates rich vegetables, such as beetroot, can acutely contribute to replenish the pool of NO in case of impairment thanks to NOS independent pathway, such as XOR and Deoxy-Hb of red blood cells. Other beet bioactives (e.g., betanin, the main betalains contained in beetroot) can also be involved in these processes, through synergistic or independent effects. Legend: COX, cyclooxygenase Deoxy-Hb, deoxyhemoglobin; EDHFs, endothelial derived hyperpolarizing factors; EET, epoxyeicosatrienoic acid; H2O2, hydrogen peroxide; NO2−, nitrites; NO3−, nitrate; NO, nitric oxide; NOS, nitric oxide synthase; PGI2, prostacyclin2; XOR, xanthine oxidoreductase.
